A biochemical reaction

[Equation]
5,6,7,8-Tetrahydromethanopterin + NADP+ <=> 7,8-Dihydromethanopterin + H+ + NADPH

[Compounds]
NADPH (C00005, C21H30N7O17P3)
NADP+ (C00006, C21H29N7O17P3)
H+ (C00080, H)
5,6,7,8-Tetrahydromethanopterin (C01217, C30H45N6O16P)
7,8-Dihydromethanopterin (C05927, C30H43N6O16P)

[Substrate-product pairs]
NADPH / NADP+ (RC00001)
5,6,7,8-Tetrahydromethanopterin / 7,8-Dihydromethanopterin (RC01584)

[Pathways]
Folate biosynthesis (map00790)
Biosynthesis of cofactors (map01240)

The reaction described above: 5,6,7,8-tetrahydromethanopterin 5,6-oxidoreductase
KEGG reaction R03388

[Enzymes]
dihydromethanopterin reductase [NAD(P)+] (EC 1.5.1.47)

[Orthologs]
dihydromethanopterin reductase (dmrA, K17364)

[Cross-references]
RHEA: 35822
